PIK3CB, phosphatidylinositol-4,5-bisphosphate 3-kinase, catalytic subunit beta (Homo sapiens)
============================================================

Lipid-related gene in the LIPID MAPS Proteome Database (LMP001333). Gene ID 5291. UniProt P42338, B4DER4.

Synonyms: P110BETA; PI3K; PI3KBETA; PIK3C1
Map Location: 3q22.3
EC Number: 2.7.1.153
Summary: This gene encodes an isoform of the catalytic subunit of phosphoinositide 3-kinase (PI3K). These kinases are important in signaling pathways involving receptors on the outer membrane of eukaryotic cells and are named for their catalytic subunit. The encoded protein is the catalytic subunit for PI3Kbeta (PI3KB). PI3KB has been shown to be part of the activation pathway in neutrophils which have bound immune complexes at sites of injury or infection. Alternative splicing results in multiple transcript variants. [provided by RefSeq, Dec 2011]
Catalytic Activity: ATP + 1-phosphatidyl-1D-myo-inositol 4,5- bisphosphate = ADP + 1-phosphatidyl-1D-myo-inositol 3,4,5- trisphosphate.
Function: Phosphoinositide-3-kinase (PI3K) that phosphorylates PtdIns (Phosphatidylinositol), PtdIns4P (Phosphatidylinositol 4- phosphate) and PtdIns(4,5)P2 (Phosphatidylinositol 4,5- bisphosphate) to generate phosphatidylinositol 3,4,5-trisphosphate (PIP3). PIP3 plays a key role by recruiting PH domain-containing proteins to the membrane, including AKT1 and PDPK1, activating signaling cascades involved in cell growth, survival, proliferation, motility and morphology. Involved in the activation of AKT1 upon stimulation by G-protein coupled receptors (GPCRs) ligands such as CXCL12, sphingosine 1-phosphate, and lysophosphatidic acid. May also act downstream receptor tyrosine kinases. Required in different signaling pathways for stable platelet adhesion and aggregation. Plays a role in platelet activation signaling triggered by GPCRs, alpha-IIb/beta-3 integrins (ITGA2B/ ITGB3) and ITAM (immunoreceptor tyrosine-based activation motif)-bearing receptors such as GP6. Regulates the strength of adhesion of ITGA2B/ ITGB3 activated receptors necessary for the cellular transmission of contractile forces. Required for platelet aggregation induced by F2 (thrombin) and thromboxane A2 (TXA2). Has a role in cell survival. May have a role in cell migration. Involved in the early stage of autophagosome formation. Modulates the intracellular level of PtdIns3P (Phosphatidylinositol 3-phosphate) and activates PIK3C3 kinase activity. May act as a scaffold, independently of its lipid kinase activity to positively regulate autophagy. May have a role in insulin signaling as scaffolding protein in which the lipid kinase activity is not required. May have a kinase-independent function in regulating cell proliferation and in clathrin-mediated endocytosis. Mediator of oncogenic signal in cell lines lacking PTEN. The lipid kinase activity is necessary for its role in oncogenic transformation. Required for the growth of ERBB2 and RAS driven tumors. {ECO
Pathway: Phospholipid metabolism; phosphatidylinositol phosphate biosynthesis.
Ptm: Phosphorylation at Ser-1070 down-regulates lipid kinase activity.
Similarity: Belongs to the PI3/PI4-kinase family. {ECO
Similarity: Contains 1 C2 PI3K-type domain. {ECO
Similarity: Contains 1 PI3K-ABD domain. {ECO
Similarity: Contains 1 PI3K/PI4K domain. {ECO
Similarity: Contains 1 PI3K-RBD domain. {ECO
Similarity: Contains 1 PIK helical domain. {ECO
Subcellular Location: Cytoplasm . Nucleus . Note=Interaction with PIK3R2 is required for nuclear localization and export.
Subunit: Heterodimer of a catalytic subunit PIK3CB and a p85 regulatory subunit (PIK3R1, PIK3R2 or PIK3R3). Interaction with PIK3R2 is required for nuclear localization and nuclear export. Part of a complex with PIK3R1 and PTEN. Binding to PTEN may antagonize the lipid kinase activity under normal growth conditions. Part of a complex involved in autophagosome formation composed of PIK3C3 and PIK3R4 (By similarity). Interacts with BECN1, ATG14 and RAB5A (By similarity).
Tissue Specificity: Expressed ubiquitously.
KEGG pathways: AMPK signaling pathway; cAMP signaling pathway; cGMP-PKG signaling pathway; Signaling pathways regulating pluripotency of stem cells
GO function: 1-phosphatidylinositol-3-kinase activity (IBA); 1-phosphatidylinositol-4-phosphate 3-kinase activity (IBA); ATP binding (IEA); phosphatidylinositol 3-kinase activity (TAS); phosphatidylinositol-4,5-bisphosphate 3-kinase activity (IBA)
GO process: activation of MAPK activity (TAS); autophagy (IEA); blood coagulation (TAS); cell migration (TAS); cellular calcium ion homeostasis (IEA); chemotaxis (TAS); embryonic cleavage (IEA); epidermal growth factor receptor signaling pathway (TAS); Fc-epsilon receptor signaling pathway (TAS); Fc-gamma receptor signaling pathway involved in phagocytosis (TAS); fibroblast growth factor receptor signaling pathway (TAS); G-protein coupled receptor signaling pathway (TAS); homophilic cell adhesion via plasma membrane adhesion molecules (IEA); innate immune response (TAS); insulin receptor signaling pathway (TAS); leukocyte migration (TAS); neurotrophin TRK receptor signaling pathway (TAS); phosphatidylinositol 3-kinase signaling (TAS); phosphatidylinositol biosynthetic process (TAS); phosphatidylinositol-mediated signaling (TAS); phospholipid metabolic process (TAS); platelet activation (TAS); platelet aggregation (TAS); positive regulation of autophagy (TAS); regulation of cell-matrix adhesion (IEA); regulation of clathrin-mediated endocytosis (TAS); signal transduction (NAS); small molecule metabolic process (TAS); T cell receptor signaling pathway (TAS); transmembrane receptor protein tyrosine kinase signaling pathway (TAS)
GO component: cytosol (TAS); nucleus (IEA); phosphatidylinositol 3-kinase complex (IBA); plasma membrane (IBA)
Domains: Armadillo-type fold; C2 domain; Phosphatidylinositol 3-/4-kinase, catalytic domain; Phosphatidylinositol 3-kinase Ras-binding (PI3K RBD) domain; Phosphatidylinositol 3-kinase adaptor-binding (PI3K ABD) domain; Phosphatidylinositol 3-kinase, C2 domain; Phosphatidylinositol 3/4-kinase, conserved site; Phosphatidylinositol Kinase; Phosphoinositide 3-kinase, accessory (PIK) domain; Protein kinase-like domain; Ubiquitin-related domain